Organism: Homo sapiens
Source: GO Intercell, mainclass

Members (51):
1. ACTN2, AMBP, ANK3, CABP1, CABP4, CACNG2, CACNG4, CALM1, CAV3, CFTR, CHP1, CRISP1, DLG1, FGF12, FLNA, FXYD2, FXYD3, GLRX, GPD1L, GPLD1, GSTM2, KCNB1, KCNE1, KCNE2, KCNG2, LAMP1, LAMP2, LRRC26, NEDD4, NEDD4L, NHERF1, NPY, NRXN1, OXSR1, PACSIN3, PCSK9, PHPT1, PRKACA, PRKCB, RACK1, SCN1B, SNF8, SRI, STOM, STX1A, STX7, VAMP8, VTI1B, WWP2, YWHAE
2. YWHAH

Category: regulation of transport